# EntS-TolC Enterobactin Efflux Transport System

Organism: Escherichia coli K-12

## Subunits
Enterobactin exporter entS (entS, UniProt P24077). Involved in siderophore transport. Exports the siderophore enterobactin out of the cell.
Outer membrane protein tolC (tolC, UniProt P02930), 3 copies. Involved in transporter activity. Required for proper expression of outer membrane protein genes such as ompF, nmpC, protein 2, hemolysin, colicin V, or colicin E1. May be specialized for signal sequence independent, extracellular secretion in Gram-negative bacteria.

## Transport
enterobactin: Periplasmic Space => Extracellular Space; transporter in Inner Membrane